Organism: Saccharomyces cerevisiae S288C
General function: signal transduction involved in filamentous growth
Specific function: Involved in growth arrest during conjugation. May interact with the G protein alpha subunit.

Pathways
Stress-activated signalling pathways: high osmolarity 1469654356 (PW002970); Stress-activated signalling pathways: high osmolarity test 1 (PW002773); Stress-activated signalling pathways: pheromone stress test 1 (PW012843); Stress-activated signalling pathways: starvation test 1 (PW003483)

Gene Ontology
Function: cellular response to heat; cell cycle arrest; SAM domain binding; MAPK cascade involved in osmosensory signaling pathway; osmosensory signaling pathway via Sho1 osmosensor; protein kinase regulator activity; pheromone-dependent signal transduction involved in conjugation with cellular fusion; cytoplasm; signal transduction involved in filamentous growth

Protein: Protein STE50 (STE50, YCL032W, UniProt P25344)